5A. Fushi tarazu F1-like receptors
Class: nuclear hormone receptor

Members:
Steroidogenic factor 1: NR5A1 (nuclear receptor subfamily 5 group A member 1)
Liver receptor homolog-1: NR5A2 (nuclear receptor subfamily 5 group A member 2)